UMP biosynthesis via de novo pathway in Helicobacter pylori (strain P12)

Class: Pyrimidine metabolism

Sub-pathway: (S)-dihydroorotate from bicarbonate
Step 2 of 3: Aspartate carbamoyltransferase catalytic subunit, gene pyrB (HPP12_0360), UniProt B6JKT9, EC 2.1.3.2
  carbamoyl phosphate + L-aspartate = N-carbamoyl-L-aspartate + phosphate + H(+) [RHEA:20013]
  Function: Catalyzes the condensation of carbamoyl phosphate and aspartate to form carbamoyl aspartate and inorganic phosphate, the committed step in the de novo pyrimidine nucleotide biosynthesis pathway.
  Evidence for the pathway: by sequence model
Step 3 of 3: Dihydroorotase, gene pyrC (HPP12_0587), UniProt B6JLG3, EC 3.5.2.3
  (S)-dihydroorotate + H2O = N-carbamoyl-L-aspartate + H(+) [RHEA:24296]
  Cofactors: Zn(2+)
  Function: Catalyzes the reversible cyclization of carbamoyl aspartate to dihydroorotate.
  Evidence for the pathway: by sequence model

Sub-pathway: orotate from (S)-dihydroorotate (quinone route)
Step 1 of 1: Dihydroorotate dehydrogenase (quinone), gene pyrD (HPP12_0432), UniProt B6JL11, EC 1.3.5.2
  (S)-dihydroorotate + a quinone = orotate + a quinol [RHEA:30187]
  Cofactors: FMN
  Location: Cell membrane; Peripheral membrane protein
  Function: Catalyzes the conversion of dihydroorotate to orotate with quinone as electron acceptor.
  Evidence for the pathway: by sequence model

Sub-pathway: UMP from orotate
Step 1 of 2: Orotate phosphoribosyltransferase, gene pyrE (HPP12_1223), UniProt B6JN97, EC 2.4.2.10
  orotidine 5'-phosphate + diphosphate = orotate + 5-phospho-alpha-D-ribose 1-diphosphate [RHEA:10380]
  Cofactors: Mg(2+)
  Evidence for the pathway: by sequence model
Step 2 of 2: Orotidine 5'-phosphate decarboxylase, gene pyrF (HPP12_0005), UniProt B6JPA4, EC 4.1.1.23
  orotidine 5'-phosphate + H(+) = UMP + CO2 [RHEA:11596]
  Evidence for the pathway: by sequence model
